SMc04260 regulon
Rhizobium etli CFN 42, RegPrecise 3

Biological process: Sugar utilization
Regulator family: LacI
Regulator locus tag: RHE_CH02462
Regulog: SMc04260 - Rhizobiales
Regulator type: Transcription factor
Regulation mode: repressor
Size: 5 genes in 2 operons
Method: comparative genomics reconstruction; positions are relative to the first gene's start codon

Regulated operons:
- bglSch. Site: CTACTGTAACGTTGCAGTTT at -108 (score 5.9). Genes: bglSch (RHE_CH03640): Beta-glucosidase.
- SMc04259-SMc04258-SMc04257-SMc04256. Site: TTCCGGCAACGTTTCAGTGA at -33 (score 5.4). Genes: SMc04259 (RHE_CH02461): Sugar ABC transporter, substrate-binding protein; SMc04258 (RHE_CH02460): Sugar ABC transporter, inner membrane protein; SMc04257 (RHE_CH02459): Sugar ABC transporter, inner membrane protein; SMc04256 (RHE_CH02458): Sugar ABC transporter, ATP-binding protein.
